Reaction: S-Adenosyl-L-methionine + Quercetin 3-O-glucoside <-> S-Adenosyl-L-homocysteine + Isorhamnetin 3-O-glucoside (SABIO-RK)
MetaNetX Reaction: MNXR172051

Vitis vinifera: flavonoid 3',5'-methyltransferase (EC 2.1.1.267), FAOMT (C7AE94). Source: A novel cation-dependent O-methyltransferase involved in anthocyanin methylation in grapevine (PMID 19525322).
  - Quercetin 3-O-glucoside + S-Adenosyl-L-methionine => Isorhamnetin 3-O-glucoside + S-Adenosyl-L-homocysteine; tissue berry; rate law Michaelis-Menten; recombinant; pH 7.5; concentration(S-Adenosyl-L-methionine) 0.0001 M, kcat/Km(Quercetin 3-O-glucoside) 4250 ± 120 M^-1 s^-1, kcat 0.1 ± 0.005 s^-1, concentration(unknown compound) 0.008 mg/ml, concentration(Quercetin 3-O-glucoside) 3e-06 to 0.0005 M, Km(Quercetin 3-O-glucoside) 2.4e-05 ± 3e-06 M
Vitis vinifera: flavonoid 3',5'-methyltransferase (EC 2.1.1.267), FAOMT (C7AE94). Source: Characterization of a Vitis vinifera cv. Cabernet Sauvignon 3',5'-O-methyltransferase showing strong preference for anthocyanins and glycosylated flavonols (PMID 20580386).
  - Quercetin 3-O-glucoside + S-Adenosyl-L-methionine => Isorhamnetin 3-O-glucoside + S-Adenosyl-L-homocysteine; tissue berry; cofactor Mg2+; rate law Michaelis-Menten; recombinant; pH 8.5, 49 °C; Km(Quercetin 3-O-glucoside) 2.7e-06 ± 5e-08 M, concentration(S-Adenosyl-L-methionine) 0.0005 M, kcat/Km(Quercetin 3-O-glucoside) 3.324e+05 M^-1 s^-1, concentration(unknown compound) 7e-06 mg/ml, kcat 0.8976 s^-1, concentration(Quercetin 3-O-glucoside) 0 to 2.7e-05 M, concentration(Mg2+) 0.007 M, Vmax 3.117e-05 ± 1.3e-06 katal g^-1
  - S-Adenosyl-L-methionine + Quercetin 3-O-glucoside => S-Adenosyl-L-homocysteine + Isorhamnetin 3-O-glucoside; tissue berry; cofactor Mg2+